Riboflavin Metabolism in Komagataella pastoris
Subsystem of Torres2019 - Contextualized P. pastoris GSMM under glucose growth and various oxygenation levels (BioModels MODEL1910040001), a genome-scale metabolic model of Komagataella pastoris. It holds 11 reactions and 10 genes.

reaction | equation | compartment | EC | gene rule | PMID
acid phosphatase, extracellular (secreted) | H2O + FMN -> Phosphate + Riboflavin | extracellular space | 3.1.3.2 | COBRAProtein116 | -
riboflavin kinase, mitochondrial | ATP + Riboflavin -> H+ + ADP + FMN | mitochondria | 2.7.1.26 | COBRAProtein252 | -
3,4-Dihydroxy-2-butanone-4-phosphate synthase | D-Ribulose 5-phosphate -> H+ + Formate + 3,4-dihydroxy-2-butanone 4-phosphate | cytosol | 4.1.99.12 | COBRAProtein743 | -
riboflavin synthase | 4-(1-D-Ribitylamino)-5-aminouracil + 3,4-dihydroxy-2-butanone 4-phosphate -> 2 H2O + Phosphate + 6,7-Dimethyl-8-(1-D-ribityl)lumazine | cytosol | 2.5.1.- | COBRAProtein919 or COBRAProtein918 | -
riboflavin synthase | 2 6,7-Dimethyl-8-(1-D-ribityl)lumazine -> 4-(1-D-Ribitylamino)-5-aminouracil + Riboflavin | cytosol | 2.5.1.9 | COBRAProtein919 | -
riboflavin kinase | Riboflavin + ATP -> H+ + ADP + FMN | cytosol | 2.7.1.26 | COBRAProtein252 | -
FMN adenylyltransferase | H+ + ATP + FMN -> Diphosphate + FAD | cytosol | 2.7.7.2 | COBRAProtein773 | -
GTP cyclohydrolase II | 3 H2O + GTP -> Diphosphate + 2 H+ + Formate + 2,5-Diamino-6-hydroxy-4-(5'-phosphoribosylamino)-pyrimidine | cytosol | 3.5.4.25 | COBRAProtein810 | -
2,5-diamino-6-ribosylamino-4(3H)-pyrimidinone 5'-phosphate reductase (nadph) | H+ + NADPH + 2,5-Diamino-6-hydroxy-4-(5'-phosphoribosylamino)-pyrimidine -> NADP + 2,5-diamino-6-ribitylamino-4(3H)-pyrimidinone 5'-phosphate | cytosol | 1.1.1.302 | COBRAProtein177 | -
2,5-diamino-6-ribitylamino-4(3H)-pyrimidinone 5'-phosphate deaminase | H2O + H+ + 2,5-diamino-6-ribitylamino-4(3H)-pyrimidinone 5'-phosphate -> Ammonium + 5-Amino-6-(5'-phosphoribitylamino)uracil | cytosol | - | COBRAProtein178 | -
pyrimidine phosphatase | H2O + 5-Amino-6-(5'-phosphoribitylamino)uracil -> Phosphate + 4-(1-D-Ribitylamino)-5-aminouracil | cytosol | 3.1.3.- | COBRAProtein893 | -

Genes: COBRAProtein116, COBRAProtein177, COBRAProtein178, COBRAProtein252, COBRAProtein743, COBRAProtein773, COBRAProtein810, COBRAProtein893, COBRAProtein919, COBRAProtein918